N2-Citryl-N6-acetyl-N6-hydroxy-L-lysine
KEGG compound C20333
Also called: N2-Citryl-N6-acetyl-N6-hydroxylysine

Properties
- Formula: C14H22N2O10
- Exact mass: 378.1274
- Mol weight: 378.33

Reactions
- Citrate + N6-Acetyl-N6-hydroxy-L-lysine + ATP <=> N2-Citryl-N6-acetyl-N6-hydroxy-L-lysine + AMP + Diphosphate (R10090, EC 6.3.2.38)
- N2-Citryl-N6-acetyl-N6-hydroxy-L-lysine + N6-Acetyl-N6-hydroxy-L-lysine + ATP <=> Aerobactin + AMP + Diphosphate (R10091, EC 6.3.2.39)

Pathways
- Biosynthesis of various siderophores (map00975)
- Metabolic pathways (map01100)
- Biosynthesis of secondary metabolites (map01110)
- Microbial metabolism in diverse environments (map01120)

Modules
- Aerobactin biosynthesis, lysine => aerobactin (M00918)

Cross-references
- PubChem: 163312071
- ChEBI: 63801
